Phospholipid metabolism in Escherichia coli O139:H28 (strain E24377A / ETEC)

Class: Lipid metabolism

Member: Phosphate acyltransferase, gene plsX (EcE24377A_1211), UniProt A7ZKJ3, EC 2.3.1.274
  a fatty acyl-[ACP] + phosphate = an acyl phosphate + holo-[ACP] [RHEA:42292]
  Location: Cytoplasm
  Function: Catalyzes the reversible formation of acyl-phosphate (acyl-PO(4)) from acyl-[acyl-carrier-protein] (acyl-ACP). This enzyme utilizes acyl-ACP as fatty acyl donor, but not acyl-CoA.
  Evidence for the pathway: by sequence model
Member: Glycerol-3-phosphate acyltransferase, gene plsY (EcE24377A_3522), UniProt A7ZRU0, EC 2.3.1.15, 2.3.1.n5
  sn-glycerol 3-phosphate + an acyl-CoA = a 1-acyl-sn-glycero-3-phosphate + CoA [RHEA:15325]
  a fatty acyl-[ACP] + sn-glycerol 3-phosphate = a 1-acyl-sn-glycero-3-phosphate + holo-[ACP] [RHEA:42300]
  Location: Cell inner membrane; Multi-pass membrane protein
  Evidence for the pathway: by sequence model
